Possible Homo sapiens genes, matched automatically to the figure's text: MYC, MDM2, BAX

Caption: Schematic overview of the MDM2 and p53 signalling pathway. The induction of MDM2 leads to suppression of p53 by proteasomal degradation. The inhibition of the tumor suppressor gene p53 leads to suppression of the mitochondrial apoptotic pathway and to survival of the cells.
Paper: Rare Cause of Dysphagy: Giant Polypoid Esophageal Well-Differentiated Liposarcoma. Ladislav Mica, et al. Case Rep Gastroenterol. 2007;1(1):7-14. PMC3073781, F6
Pathway figure: Schematic overview of the MDM2 and p53 signalling pathway
